MNXR136204: isotetradecanoyl-glycerol-3-phosphate O-acyltransferase

Reaction: fa1coa + sn-glycerol 3-phosphate = CoA + 1-isotetradecanoyl-sn-glycerol 3-phosphate
Not balanced or not checked.
Compounds:
- fa1coa (MNXM5743; seedM:cpd11435)
- sn-glycerol 3-phosphate (MNXM66; chebi:57597), C3H7O6P, charge -2, SMILES O=P([O-])([O-])OC[C@H](O)CO
- CoA (MNXM727276; chebi:57287), C21H32N7O16P3S, charge -4, SMILES CC(C)(COP(=O)([O-])OP(=O)([O-])OC[C@H]1O[C@@H](N2C=NC3=C2N=CN=C3N)[C@H](O)[C@@H]1OP(=O)([O-])[O-])[C@@H](O)C(=O)NCCC(=O)NCCS
- 1-isotetradecanoyl-sn-glycerol 3-phosphate (MNXM9623; seedM:cpd15673)
EC numbers: 2.3.1.15 (glycerol-3-phosphate 1-O-acyltransferase)

The same reaction in each source database:
- ModelSEED rxn10207 (isotetradecanoyl-glycerol-3-phosphate O-acyltransferase): Glycerol-3-phosphate + fa1coa = CoA + 1-isotetradecanoyl-sn-glycerol 3-phosphate
